Organism: Homo sapiens

## Subunits
Alpha-catulin (CTNNAL1, UniProt Q9UBT7). May modulate the Rho pathway signaling by providing a scaffold for the Lbc Rho guanine nucleotide exchange factor (ARHGEF1)
Catenin beta-1 (CTNNB1, UniProt P35222). Involved in signal transduction through the Wnt pathway. Nuclear beta-catenin it involved in transcriptional regulation by association with transcription factors of the TCF/LEF family

Enzyme or complex: Catulin (alpha) - catenin (beta) complex